cinerubine B
organism not stated, Comparative Toxicogenomics Database, MeSH C000482

Cinerubine B results in decreased activity of protein:
- NR3C1 (PMID 19255438)
